Type: peptide

Targets:
CRF1 receptor [CRHR1] (antagonist; pKd 7.7-8.8; human; PMID 9851694, 11123370, 9918582)
CRF1 receptor [CRHR1] (antagonist; pIC50 9.1; human; PMID 12361401)
CRF1 receptor [CRHR1] (antagonist; pKi 8.7; human; PMID 24269930)
CRF2 receptor [Crhr2] (antagonist; pKd 8.6-8.8; rat; PMID 9918582)
CRF2 receptor [Crhr2] (antagonist; pKd 9.0; mouse; PMID 9918582)
CRF2 receptor [CRHR2] (antagonist; pIC50 9.2; human; PMID 12361401)
CRF2 receptor [CRHR2] (antagonist; pKd 8.8-8.9; human; PMID 11123370)

Ligand: astressin